Sphingolipid metabolism (integrated pathway)
Organism: Mus musculus. WikiPathways WP4690.
Classified as: sphingolipid biosynthetic pathway; sphingomyelin metabolic pathway; sphingolipid metabolic pathway

This pathway is inspired by the Lipidmaps>Sphingolipids pathway (all chain lengths).
Sphingolipids are a class of lipids, which act as signal transduction and cell recognition molecules.
This pathway shows all different tail lengths and their conversions into specific products. All products are annotated with lipid-specific identifiers (if available).
The general overview pathway can be found here.

How the pathway is wired:
- Palmitoyl-CoA + Serine is converted to 3-keto-sphinganine (catalysed by (Sptlc1, Sptlc2); Rhea 14762)
- 3-keto-sphinganine is converted to Sphinganine (catalysed by Kdsr; Rhea 22642)
- Sphinganine + ATP is converted to Sphinganine-1-phosphate + ADP (catalysed by (Sphk2, Sphk1); Rhea 15466)
- Sphinganine + CoA(22:0) is converted to C22DH-Cer (catalysed by CerS4)
- Sphinganine + CoA(24:0) is converted to C24DH-Cer (catalysed by Cers2, CerS4)
- Sphinganine + CoA(20:0) is converted to C20DH-Cer (catalysed by CerS4)
- Sphinganine + CoA(26:1) is converted to C26:1DH-Cer (catalysed by Cers3)
- Sphinganine + CoA(24:1) is converted to C24:1DH-Cer (catalysed by Cers2)
- Sphinganine + CoA(14:0) is converted to C14DH-Ceramide (catalysed by (CerS5, CerS6))
- Sphinganine + CoA(18:0) is converted to C18DH-Cer (catalysed by (CerS4, CerS1))
- Sphinganine + CoA(16:0) is converted to C16DH-Cer (catalysed by (CerS5, CerS6); Rhea 36540; Kinetic info: [PMID:17977534]; PMID 17977534)
- Sphinganine + CoA(26:0) is converted to C26DH-Cer (catalysed by Cers3)
- Sphinganine-1-phosphate + H₂O is converted to Sphinganine (catalysed by (Sgpp1, Sgpp2); Rhea 27515; PMID 11756451)
- Sphinganine-1-phosphate is converted to Hexadecanal + Ethanolamine-phosphate (catalysed by Sgpl1)
- C22DH-Cer is converted to C22DH CerP
- C22DH-Cer is converted to C22DH SM
- C22DH-Cer is converted to C22DH GlcCer
- C22DH-Cer is converted to C22DH GalCer
- C22DH-Cer is converted to C22 Cer
- C22DH SM is converted to C22DH-Cer
- C22 Cer is converted to C22 SM
- C22 Cer is converted to C22 CerP
- C22 Cer is converted to C22 GlcCer
- C22 Cer is converted to C22 GalCer
- C22 Cer is converted to Sphingosine (catalysed by Asah1)
- C22 SM is converted to C22 Cer
- Sphingosine is converted to Sphingosine-1-phosphate (catalysed by (Sphk2, Sphk1))
- Sphingosine-1-phosphate is converted to Sphingosine (catalysed by (Ppap2a (Plpp1), Ppap2b (Plpp3), Ppap2c (Plpp2)))
- Sphingosine-1-phosphate is converted to 1-Hexadecenal + Ethanolamine-phosphate (catalysed by Sgpl1)
- C24DH-Cer is converted to C24DH SM
- C24DH-Cer is converted to C24DH CerP
- C24DH-Cer is converted to C24DH GlcCer
- C24DH-Cer is converted to C24DH GalCer
- C24DH-Cer is converted to C24 Cer
- C24DH SM is converted to C24DH-Cer
- C24 Cer is converted to C24 SM
- C24 Cer is converted to C24 CerP
- C24 Cer is converted to C24 GlcCer
- C24 Cer is converted to C24 GalCer
- C24 Cer is converted to Sphingosine (catalysed by Asah1)
- C24 SM is converted to C24 Cer
- C20DH-Cer is converted to C20DH CerP
- C20DH-Cer is converted to C20DH SM
- C20DH-Cer is converted to C20DH GlcCer
- C20DH-Cer is converted to C20DH GalCer
- C20DH-Cer is converted to C20 Cer
- C20DH SM is converted to C20DH-Cer
- C20 Cer is converted to C20 CerP
- C20 Cer is converted to C20 SM
- C20 Cer is converted to C20 GalCer
- C20 Cer is converted to C20 GlcCer
- C20 Cer is converted to Sphingosine (catalysed by Asah1)
- C20 SM is converted to C20 Cer
- C26:1DH-Cer is converted to C26:1DH SM
- C26:1DH-Cer is converted to C26:1DH CerP
- C26:1DH-Cer is converted to C26:1DH GlcCer
- C26:1DH-Cer is converted to C26:1DH GalCer
- C26:1DH-Cer is converted to C26:1 Cer
- C26:1DH SM is converted to C26:1DH-Cer
- C26:1 Cer is converted to C26:1 SM
- C26:1 Cer is converted to C26:1 CerP
- C26:1 Cer is converted to C26:1 GlcCer
- C26:1 Cer is converted to C26:1 GalCer
- C26:1 Cer is converted to Sphingosine (catalysed by Asah1)
- C26:1 SM is converted to C26:1 Cer
- C24:1DH-Cer is converted to C24:1DH CerP
- C24:1DH-Cer is converted to C24:1DH SM
- C24:1DH-Cer is converted to C24:1DH GlcCer
- C24:1DH-Cer is converted to C24:1DH GalCer
- C24:1DH-Cer is converted to C24:1 Cer
- C24:1DH SM is converted to C24:1DH-Cer
- C24:1 Cer is converted to C24:1 SM
- C24:1 Cer is converted to C24:1 CerP
- C24:1 Cer is converted to C24:1 GlcCer
- C24:1 Cer is converted to C24:1 GalCer
- C24:1 Cer is converted to Sphingosine (catalysed by Asah1)
- C24:1 SM is converted to C24:1 Cer
- C18DH-Cer is converted to C18DH CerP
- C18DH-Cer is converted to C18DH SM
- C18DH-Cer is converted to C18DH GlcCer
- C18DH-Cer is converted to C18DH GalCer
- C18DH-Cer is converted to C18 Cer
- C18DH SM is converted to C18DH-Cer
- C18 Cer is converted to C18 CerP
- C18 Cer is converted to C18 SM
- C18 Cer is converted to C18 GlcCer
- C18 Cer is converted to C18 GalCer
- C18 Cer is converted to Sphingosine (catalysed by Asah1)
- C18 SM is converted to C18 Cer
- C16DH-Cer leads to C16DH CerP (catalysed by Cerk)
- C16DH-Cer is converted to C16DH SM (catalysed by (Sgms1, Sgms2))
- C16DH-Cer is converted to C16DH GlcCer (catalysed by Ugcg)
- C16DH-Cer is converted to C16DH GalCer (catalysed by Ugt8a)
- C16DH-Cer is converted to C16 Cer (catalysed by (Degs1, Degs2))
- C16DH SM is converted to C16DH-Cer (catalysed by Smpd1)
- C16 Cer is converted to C16 CerP (catalysed by Cerk)
- C16 Cer is converted to C16 SM (catalysed by (Sgms1, Sgms2))
- C16 Cer is converted to C16 GlcCer (catalysed by Ugcg)
- C16 Cer is converted to C16 GalCer (catalysed by Ugt8a)
- C16 Cer is converted to Sphingosine (catalysed by Asah1)
- C16 SM is converted to C16 Cer (catalysed by Smpd1)
- C26DH-Cer is converted to C26DH SM
- C26DH-Cer is converted to C26DH CerP
- C26DH-Cer is converted to C26DH GlcCer
- C26DH-Cer is converted to C26DH GalCer
- C26DH-Cer is converted to C26 Cer
- C26DH SM is converted to C26DH-Cer
- C26 Cer is converted to C26 SM
- C26 Cer is converted to C26 CerP
- C26 Cer is converted to C26 GlcCer
- C26 Cer is converted to C26 GalCer
- C26 Cer is converted to Sphingosine (catalysed by Asah1)
- C26 SM is converted to C26 Cer
- High fat diet stimulates CerS5 (PMID 26853464)

Members (26): Plpp1, Cerk, Sgpp1, Asah1, Sgms1, Sphk2, Sgpl1, Ugcg, Sptlc1, Sphk1, Degs1, Kdsr, Sptlc2, Cers4, Cers5, Cers6, Smpd1, Degs2, Sgms2, Plpp3, Plpp2, Ugt8a, Cers1, Cers2, Cers3, Sgpp2

Compounds: ATP (CHEBI:30616), 3-keto-sphinganine (LIPID MAPS LMSP01020002), Palmitoyl-CoA (LIPID MAPS LMFA07050360), Serine (PubChem-compound 5951), Hexadecanal (LIPID MAPS LMFA06000088), Ethanolamine-phosphate (PubChem-compound 1015), H₂O (CHEBI:15377), Sphingosine (LIPID MAPS LMSP01010001), Sphinganine (LIPID MAPS LMSP01020001), Sphinganine-1-phosphate (LIPID MAPS LMSP01050002), C16 CerP, C16DH CerP, C16 SM (LIPID MAPS LMSP03010003), C16 GlcCer (LIPID MAPS LMSP0501AA03), C16DH SM (LIPID MAPS LMSP03010004), C16DH GlcCer (LIPID MAPS LMSP0501AA04), C16 GalCer, C16DH GalCer, Sphingosine-1-phosphate (LIPID MAPS LMSP01050001), 1-Hexadecenal (LIPID MAPS LMFA06000088), CoA(16:0) (LIPID MAPS LMFA07050360), CoA(18:0) (LIPID MAPS LMFA07050369), CoA(20:0) (LIPID MAPS LMFA07050329), CoA(22:0) (LIPID MAPS LMFA07050289), CoA(24:0) (LIPID MAPS LMFA07050372), CoA(24:1) (LIPID MAPS LMFA07050098), C16DH-Cer (LIPID MAPS LMSP02020001), CoA(26:0) (LIPID MAPS LMFA07050327), CoA(26:1) (LIPID MAPS LMFA07050099), ADP (CHEBI:456216), CoA(14:0), C14DH-Ceramide, C16 Cer (LIPID MAPS LMSP02010004), C18 CerP, C18DH CerP, C18 SM (LIPID MAPS LMSP03010001), C18 GlcCer (LIPID MAPS LMSP0501AA05), C18DH SM (LIPID MAPS LMSP03010020), C18DH GlcCer (LIPID MAPS LMSP0501AA19), C18 GalCer, C18DH GalCer, C18DH-Cer (LIPID MAPS LMSP02020008), C18 Cer (LIPID MAPS LMSP02010006), C20 CerP, C20DH CerP, C20 SM (LIPID MAPS LMSP03010005), C20 GlcCer (LIPID MAPS LMSP0501AA06), C20DH SM (LIPID MAPS LMSP03010021), C20DH GlcCer (LIPID MAPS LMSP0501AA20), C20 GalCer, C20DH GalCer, C20DH-Cer (LIPID MAPS LMSP02020009), C20 Cer (LIPID MAPS LMSP02010007), C22 CerP, C22DH CerP, C22 SM (LIPID MAPS LMSP03010006), C22 GlcCer (LIPID MAPS LMSP0501AA07), C22DH SM (LIPID MAPS LMSP03010022), C22DH GlcCer (LIPID MAPS LMSP0501AA21), C22 GalCer, C22DH GalCer, C22DH-Cer (LIPID MAPS LMSP02020010), C22 Cer (LIPID MAPS LMSP02010008), C24 CerP, C24DH CerP, C24 SM (LIPID MAPS LMSP03010008), C24 GlcCer (LIPID MAPS LMSP0501AA09), C24DH SM (LIPID MAPS LMSP03010024), C24DH GlcCer (LIPID MAPS LMSP0501AA23), C24 GalCer, C24DH GalCer, C24DH-Cer (LIPID MAPS LMSP02020012), C24 Cer (LIPID MAPS LMSP02010012), C24:1 CerP, C24:1DH CerP, C24:1 SM (LIPID MAPS LMSP03010007), C24:1 GlcCer (LIPID MAPS LMSP0501AA08), C24:1DH SM (LIPID MAPS LMSP03010023), C24:1DH GlcCer (LIPID MAPS LMSP0501AA22), C24:1 GalCer, C24:1DH GalCer, C24:1DH-Cer (LIPID MAPS LMSP02020011), C24:1 Cer (LIPID MAPS LMSP02010009), C26:1 CerP, C26:1DH CerP, C26:1 SM (LIPID MAPS LMSP03010009), C26:1 GlcCer (LIPID MAPS LMSP0501AA10), C26:1DH SM (LIPID MAPS LMSP03010025), C26:1DH GlcCer (LIPID MAPS LMSP0501AA24), C26:1 GalCer, C26:1DH GalCer, C26:1DH-Cer (LIPID MAPS LMSP02020013), C26:1 Cer (LIPID MAPS LMSP02010010), C26 CerP, C26DH CerP, C26 SM (LIPID MAPS LMSP03010010), C26 GlcCer (LIPID MAPS LMSP0501AA11), C26DH SM (LIPID MAPS LMSP03010026), C26DH GlcCer (LIPID MAPS LMSP0501AA25), C26 GalCer, C26DH GalCer, C26DH-Cer (LIPID MAPS LMSP02020014),
C26 Cer (LIPID MAPS LMSP02010011)

Notes on components:
- Palmitoyl-CoA: aka CoA(16:0)
- C16 SM: SM = sphingomyelin
- C16DH SM: SM = sphingomyelin
- CoA(22:0): AKA "Coenzyme A, S-​docosanoate"
- CoA(24:0): AKA "Coenzyme A, S-​(tetracosanoate)​"
- CoA(24:1): AKA "Coenzyme A, S-​(15Z)​-​15-​tetracosenoate"
- Cers2: Original LipidMaps annotation
- CoA(26:0): AKA "Coenzyme A, S-​hexacosanoate"
- CerS4: Protein found in literature (not in original LipidMapsPW)
- C18 SM: SM = sphingomyelin
- C18DH SM: SM = sphingomyelin
- C20 SM: SM = sphingomyelin
- C20DH SM: SM = sphingomyelin
- C22 SM: SM = sphingomyelin
- C22DH SM: SM = sphingomyelin
- C24 SM: SM = sphingomyelin
- C24DH SM: SM = sphingomyelin
- C24:1 SM: SM = sphingomyelin
- C24:1DH SM: SM = sphingomyelin
- C26:1 SM: SM = sphingomyelin
- C26:1DH SM: SM = sphingomyelin
- C26 SM: SM = sphingomyelin
- C26DH SM: SM = sphingomyelin
Literature for components:
- 3-keto-sphinganine: PMID 12011104
- Palmitoyl-CoA: PMID 12011104
- Serine: PMID 12011104
- Sphinganine: PMID 12011104
- CerS5: PMID 16100120, 26853464, 15823095
- CerS6: PMID 15823095
- CerS1: PMID 15823095
- Cers2: PMID 15823095
- CerS4: PMID 15823095
- CerS5: PMID 15823095
- C16 Cer: PMID 12011104
References:
- Mizutani Y et al. (2005) Mammalian Lass6 and its related family members regulate synthesis of specific ceramides. Biochem J. PMID 15823095
- Lahiri S et al. (2005) LASS5 is a bona fide dihydroceramide synthase that selectively utilizes palmitoyl-CoA as acyl donor. J Biol Chem. PMID 16100120
- Le Stunff H et al. (2002) Characterization of murine sphingosine-1-phosphate phosphohydrolase. J Biol Chem. PMID 11756451
- Merrill AH Jr (2002) De novo sphingolipid biosynthesis: a necessary, but dangerous, pathway. J Biol Chem. PMID 12011104
- Gosejacob D et al. (2016) Ceramide Synthase 5 Is Essential to Maintain C16:0-Ceramide Pools and Contributes to the Development of Diet-induced Obesity. J Biol Chem. PMID 26853464
- Dennis EA et al. (2010) A mouse macrophage lipidome. J Biol Chem. PMID 20923771
- Lahiri S et al. (2007) Kinetic characterization of mammalian ceramide synthases: determination of K(m) values towards sphinganine. FEBS Lett. PMID 17977534